CARD9: pathway-derived functional interactions
Reactome functional interaction network. Organism: Homo sapiens.

- CARD9 is acted on by [catalysis] PRKCD.
- CARD9 is functionally linked, without direction, to [same complex, shared input] NOD1, NOD2, RIPK2.